Protein lysine acetyltransferase Pka (pka, b2584, UniProt P76594)

Organism: Escherichia coli K-12 MG1655
EC: 2.3.1.-
General function: response to oxidative stress
Specific function: Acetylates RNase R in exponential phase cells. Also required for the glucose-dependent acetylation on multiple lysines of alpha, beta and beta' RNAP subunits. May acetylate Acs and inhibit its activity.

Gene Ontology:
Function: ATP binding; cofactor binding; internal peptidyl-lysine acetylation; lysine N-acetyltransferase activity, acting on acetyl phosphate as donor; metal ion binding; peptidyl-lysine N-acetyltransferase activity, acting on acetyl phosphate as donor; response to heat; response to oxidative stress